Metabolic Reprogramming in Cancer Cells: Emerging Molecular Mechanisms and Novel Therapeutic Approaches
Metabolic Reprogramming in Cancer Cells: Emerging Molecular Mechanisms and Novel Therapeutic Approaches. Carla Navarro, et al. Pharmaceutics. 2022 Jun;14(6):1303. PMC9227908, F4

Role of hypoxia inducible factor-1 in cancer cell metabolic reprogramming. Hypoxia modifies cell metabolism through the expression of HIF-1α, which influences tumor angiogenesis, cancer cell migration, invasion, and glycolytic metabolism. In addition to this, HIF-1α can be activated by TGF-β action via the PI3K/AKT/mTOR pathway, and at the same time, HIF-1α can activate TGF-β in a positive feedback loop. Among the most important metabolic changes produced by HIF-1α are increased glucose uptake, glycolysis, and decreased glucose oxidation through the induction of GLUT 1/4/8, PKF, HK 1/2, and PGK1. There is also an increase in lactate and NAD+ production through LDH. Together, an increase in MCT4 expression contributes to lactate efflux. Another effect of HIF-1α expression is the suppression of mitochondrial function, resulting from inactivation of the TCA cycle, inhibition of PGC1 β, and repression of ISCU 1/2 by miR-210. Finally, HIF-1α promotes abnormal fatty acid synthesis through overexpression of FASN, which is mediated by increased SREBP-1 activation. HIF-1α, hypoxia-inducible factor-1; TGF-β, transforming growth factor beta; PI3K, phosphoinositol 3-kinase; LDH, lactate dehydrogenase; NAD, nicotinamide adenine dinucleotide; MCT4, monocarboxylate transporter 4; GLUT, glucose transporter; PKF, phosphofructokinase; PGK1, phosphoglycerate kinase 1; HK, hexokinase; PDK, phosphoinositide-dependent kinase; TCA, tricarboxylic acid; PGC1 β, peroxisome proliferator-activated receptor-gamma coactivator-1 beta; miR-210, microRNA-210; ISCU, iron-sulfur group; SREBP-1, sterol regulatory element binding protein 1; FASN, fatty acid synthase; ↑, increase; ↓, decrease.

Automatic matches of the figure's words to Homo sapiens gene names (unchecked): ISCU, FASN, MTOR, HK1, HK2
Automatic matches of the figure's words to Mus musculus gene names (unchecked): Fasn, Mtor, Hif1a, Hk, Hk1, Hk2, Pdk1
